One subsystem of iE2348C_1286, a genome-scale metabolic model of Escherichia coli O127:H6 str. E2348/69: 3 reactions and 3 genes.

- O-Acetyl-L-serine + Thiosulfate -> Acetate + S-Sulfo-L-cysteine in the cytosol. O-acetyl-L-serine sulfhydrylase (EC 2.5.1.47), encoded by E2348C_RS13990.
- 2 Reduced glutathione + Hydrogen peroxide -> Oxidized glutathione + 2 H2O in the cytosol. Glutathione peridoxase (EC 1.11.1.9), encoded by E2348C_RS09600.
- Agmatine [periplasm] + Putrescine [cytosol] <-> Agmatine [cytosol] + Putrescine [periplasm]. Agmatine/putrescine antiporter (periplasm), encoded by E2348C_RS02505.

Subsystem: Exchange